MNXR196649: thioglucosidase

Reaction: D-glucose + (Z)-phenyl-N-(sulfonatooxy)methanimidothioate + H(+) = (Z)-glucotropeolin + H2O
Mass and charge balanced.
EC numbers: 3.2.1.147 (thioglucosidase)

The same reaction in each source database:
- MetaCyc RXN-12024: glucotropaeolin + H2O => phenyl-N-(sulfonatooxy)methanimidothioate + D-glucopyranose + H+
- Rhea 69304: (Z)-glucotropeolin + H2O = (Z)-phenyl-N-(sulfonatooxy)methanimidothioate + D-glucose + H(+)
